One subsystem of iIT341, a genome-scale metabolic model of Helicobacter pylori 26695: 7 reactions and 7 genes.

reaction | equation | compartment | EC | gene rule | PMID
3-deoxy-D-arabino-heptulosonate 7-phosphate synthetase | D-Erythrose 4-phosphate + H2O + Phosphoenolpyruvate -> 2-Dehydro-3-deoxy-D-arabino-heptonate 7-phosphate + Phosphate | cytosol | 2.5.1.54 | HP0134 | -
3-dehydroquinate synthase | 2-Dehydro-3-deoxy-D-arabino-heptonate 7-phosphate -> 3-Dehydroquinate + Phosphate | cytosol | 4.2.3.4 | aroB | -
3-dehydroquinate dehydratase, irreversible | 3-Dehydroquinate <-> 3-Dehydroshikimate + H2O | cytosol | 4.2.1.10 | HP1038 | -
Shikimate dehydrogenase | 3-Dehydroshikimate + H+ + NADPH <-> NADP+ + Shikimate | cytosol | 1.1.1.25, 1.1.1.282 | aroE | -
Shikimate kinase | ATP + Shikimate -> ADP + H+ + Shikimate 5-phosphate | cytosol | 2.7.1.71 | aroK | -
3-phosphoshikimate 1-carboxyvinyltransferase | Phosphoenolpyruvate + Shikimate 5-phosphate <-> 5-O-(1-Carboxyvinyl)-3-phosphoshikimate + Phosphate | cytosol | 2.5.1.19 | HP0401 | -
Chorismate synthase | 5-O-(1-Carboxyvinyl)-3-phosphoshikimate -> Chorismate + Phosphate | cytosol | 4.2.3.5 | HP0663 | -

Genes: HP0134, HP1038, aroB, HP0663, aroK, HP0401, aroE

Subsystem: Chorismate Biosynthesis